A mathematical model

Component interface
  values: C11 = 0 strain, C22 = 0 strain, C33 = 0 strain, C12 = 0 strain, C13 = 0 strain, C23 = 0 strain, c1 = 2 strain, c2 = 6 strain
Component equations
  I1 = C11 + C22 + C33
  I2 = C11 * C22 + C22 * C33 + C33 * C11 - C12 * C12 - C23 * C23 - C13 * C13
  I3 = C11 * C22 * C33 + 2 * C12 * C23 * C13 - C11 * C23 * C23 - C22 * C13 * C13 - C33 * C12 * C12
  J = sqrt(I3)
  negonethird = (-1) / 3
  a = J^negonethird
  b = (-2) * c2
  c = 2 * (c1 + I1 * c2)
  Tdev11 = a * (b * C11 + c)
  Tdev22 = a * (b * C22 + c)
  Tdev33 = a * (b * C33 + c)
  Tdev12 = a * b * C12
  Tdev13 = a * b * C13
  Tdev23 = a * b * C23

This is MooneyRivlin (CellML model, repository chrispbradley/cantilever_growth).

Publication: PMID pubmed_id

This is a CellML version of the Mooney-Rivlin constitutive material law, defining the relation between the eight independent strain components and the stress components. It is assumed that the strain components will be controlled externally by the application using this CellML model.
We'll use this component as the "interface" to the model, all other components are hidden via encapsulation in this component.
In this simple model we only have one component, which holds the six equations.